MNXR150339: O-phospho-L-serine:tRNA(Cys) ligase (AMP-forming)

Reaction: O-phospho-L-serine (MNXM1094062) + a tRNACys (MNXM162355) + ATP (MNXM3) = diphosphate (MNXM11) + AMP (MNXM728294) + O-Phosphoseryl-tRNA(Cys) (MNXM733807)
Not balanced or not checked.
Compounds:
- O-phospho-L-serine (MNXM1094062; chebi:57524), C3H6NO6P, charge -2, SMILES [NH3+][C@@H](COP(=O)([O-])[O-])C(=O)[O-]
- a tRNACys (MNXM162355; metacycM:CYS-tRNAs), C28H34N11O21P3*, charge -3, SMILES [*]OP(=O)([O-])OC[C@H]1O[C@@H](N2C=CC(N)=NC2=O)[C@H](O)[C@@H]1OP(=O)([O-])OC[C@H]1O[C@@H](N2C=CC(N)=NC2=O)[C@H](O)[C@@H]1OP(=O)([O-])OC[C@H]1O[C@@H](N2C=NC3=C(N)N=CN=C32)[C@H](O)[C@@H]1O
- ATP (MNXM3; chebi:30616), C10H12N5O13P3, charge -4, SMILES NC1=NC=NC2=C1N=CN2[C@@H]1O[C@H](COP(=O)([O-])OP(=O)([O-])OP(=O)([O-])[O-])[C@@H](O)[C@H]1O
- diphosphate (MNXM11; chebi:33019), HO7P2, charge -3, SMILES [H]OP(=O)([O-])OP(=O)([O-])[O-]
- AMP (MNXM728294; chebi:456215), C10H12N5O7P, charge -2, SMILES NC1=NC=NC2=C1N=CN2[C@@H]1O[C@H](COP(=O)([O-])[O-])[C@@H](O)[C@H]1O
- O-Phosphoseryl-tRNA(Cys) (MNXM733807; keggC:C17022), C18H31NO21P3*3, charge 0, SMILES [*][C@@H]1O[C@H](COP(=O)(O)O[C@H]2[C@@H](O)[C@H]([*])O[C@@H]2COP(=O)(O)O[C@H]2[C@@H](O)[C@H]([*])O[C@@H]2CO)[C@@H](OC(=O)[C@@H](N)COP(=O)(O)O)[C@H]1O
EC numbers: 6.1.1.27 (O-phosphoserine--tRNA ligase)

The same reaction in each source database:
- KEGG R08576 (O-phospho-L-serine:tRNA(Cys) ligase (AMP-forming)): O-Phospho-L-serine + tRNA(Cys) + ATP <=> O-Phosphoseryl-tRNA(Cys) + Diphosphate + AMP
